PDE5A
Organism: Homo sapiens

Complexes listed under this subunit:
1. PDE5A x2, PDE6G x2 [PDB; PDB:3jwr]
2. PDE5A x2 [PDB; PDB:3sie, PDB:3jwq, PDB:6vbi, PDB:3lfv, PDB:2h42, PDB:3mf0, PDB:2xss, PDB:3b2r]